Organism: Pseudomonas aeruginosa PAO1
Location: Cytoplasmic Membrane
General function: transmembrane transport

## Gene Ontology
Component: integral component of membrane
Process: transmembrane transport

Protein: probable major facilitator superfamily (MFS) transporter probable MFS transporter (PA0273)